# Serine/threonine-protein kinase SMG1 (gene SMG1, UniProt Q96Q15, HMDBP08855, locus 16p12.3); also called 61E3.4, Lambda-interacting protein, Lambda/iota protein kinase C-interacting protein, SMG-1, hSMG-1

Organism: Homo sapiens
EC: 2.7.11.1
Location: Nucleus; Cytoplasm
General function: Involved in binding
Specific function: Serine/threonine protein kinase involved in both mRNA surveillance and genotoxic stress response pathways. Recognizes the substrate consensus sequence [ST]-Q. Plays a central role in nonsense-mediated decay (NMD) of mRNAs containing premature stop codons by phosphorylating UPF1/RENT1. Acts as part of the SMG1C complex, a mRNA surveillance complex that recognizes and degrades mRNAs containing premature translation termination codons (PTCs). The complex probably acts by associating with ribosomes during tranlation termination on mRNPs. If an exon junction complex (EJC) is located 50-55 or more nucleotides downstream from the termination codon, it phosphorylates UPF1/RENT1, triggering nonsense-mediated decay (NMD). Also acts as a genotoxic stress- activated protein kinase that displays some functional overlap with ATM. Can phosphorylate TP53/p53 and is required for optimal TP53/p53 activation after cellular exposure to genotoxic stress. Its depletion leads to spontaneous DNA damage and increased sensitivity to ionizing radiation (IR). May activate PRKCI but not PRKCZ
Domains: PI3_PI4_kinase (PF00454), FATC (PF02260)

## Associated metabolites
Manganese

## Gene Ontology
Function: catalytic activity; phosphotransferase activity, alcohol group as acceptor; binding; transferase activity; transferase activity, transferring phosphorus-containing groups

## References
PMID 19608861, PMID 18669648, PMID 19413330, PMID 17525332, PMID 12168954, PMID 17344846, PMID 9455477, PMID 20427287, PMID 9566925, PMID 8524286, PMID 19417104, PMID 12554878, PMID 11544179, PMID 11331269, PMID 15175154, PMID 11948212, PMID 14636577, PMID 20371770